Candidate Homo sapiens genes, from OCR of the figure and alias matching: TH, CD4, TLR4

Caption: The intricate relationship between the gut and brain axes in PD is delineated by the schematic signaling pathway, with a focus on the inflammatory cascade triggered by dysbiosis at the gut lumen and BBB. Dysbiosis leads to an imbalance in gut microbiota composition, which in turn fosters the release of inflammatory cytokines. These cytokines breach the BBB and infiltrate the brain, where they exert their detrimental effects on dopaminergic neurons. The figure highlights the crucial role of dysbiosis-induced inflammation in contributing to the neurodegenerative characteristic of PD, emphasizing the potential therapeutic targets within the gut-brain axis for mitigating disease progression (Stefanis, 2012; Mey et al., 2023)
Paper: The role of neuroinflammation in neurodegenerative diseases: current understanding and future therapeutic targets. Alhamdu Adamu, et al. Front Aging Neurosci. 2024;16(NA). PMC11045904, F3
Pathway figure: Intricate relationship between the gut and brain axes in PD is delineated by the schematic signaling pathway, with a focus on the inflammatory cascade triggered by dysbiosis at the gut lumen and BBB
